RHEA:63988: 2-thiocytidine + ATP = 2-thiocytidine 5'-phosphate + ADP + H(+)

Left side:
- 2-thiocytidine: CHEBI:19780; formula C9H13N3O4S, charge 0; SMILES Nc1ccn([C@@H]2O[C@H](CO)[C@@H](O)[C@H]2O)c(=S)n1
- ATP [ATP(4−)]: CHEBI:30616; formula C10H12N5O13P3, charge -4; SMILES Nc1ncnc2c1ncn2[C@@H]1O[C@H](COP(=O)([O-])OP(=O)([O-])OP(=O)([O-])[O-])[C@@H](O)[C@H]1O
Right side:
- 2-thiocytidine 5'-phosphate [2-thiocytidine 5'-monophosphate(2−)]: CHEBI:149647; formula C9H12N3O7PS, charge -2; SMILES Nc1ccn([C@@H]2O[C@H](COP(=O)([O-])[O-])[C@@H](O)[C@H]2O)c(=S)n1
- ADP [ADP(3−)]: CHEBI:456216; formula C10H12N5O10P2, charge -3; SMILES Nc1ncnc2c1ncn2[C@@H]1O[C@H](COP(=O)([O-])OP(=O)([O-])[O-])[C@@H](O)[C@H]1O
- H(+) [hydron]: CHEBI:15378; formula H, charge 1; SMILES [H+]
Reaction SMILES (left to right): NC1=NC(=S)N([C@@H]2O[C@H](CO)[C@@H](O)[C@H]2O)C=C1.NC1=NC=NC2=C1N=CN2[C@@H]1O[C@H](COP(=O)([O-])OP(=O)([O-])OP(=O)([O-])[O-])[C@@H](O)[C@H]1O>>NC1=NC(=S)N([C@@H]2O[C@H](COP(=O)([O-])[O-])[C@@H](O)[C@H]2O)C=C1.NC1=NC=NC2=C1N=CN2[C@@H]1O[C@H](COP(=O)([O-])OP(=O)([O-])[O-])[C@@H](O)[C@H]1O.[H+]
Status: approved, chemically balanced.

Literature: PMID:11306702
